P53 signal transduction pathway is involved in the mechanisms of both ferroptosis and cuproptosis
The cross-talk and interplay between ferroptosis and cuproptosis in tumor and therapeutics. Xiangting Zhou, et al. Cell Oncol (Dordr). 2026 Feb;49(1). PMC12783240, F4

The p53 signal transduction pathway is involved in the mechanisms of both ferroptosis and cuproptosis. (Created with Biorender.com )

Candidate Homo sapiens genes, from OCR of the figure and alias matching: GPX4, SLC7A11, FES, ALOX12, SLC25A37, LDHA, ALOX15, SAT1
